MNXR150330: protein N6-(dihydrolipoyl)lysine:NAD+ oxidoreductase

Reaction: NADH (MNXM10) + Protein N6-(lipoyl)lysine (MNXM741254) = Protein N6-(dihydrolipoyl)lysine (MNXM731219) + NAD(+) (MNXM8)
Not balanced or not checked.
Compounds:
- NADH (MNXM10; chebi:57945), C21H27N7O14P2, charge -2, SMILES NC(=O)C1=CN([C@@H]2O[C@H](COP(=O)([O-])OP(=O)([O-])OC[C@H]3O[C@@H](N4C=NC5=C4N=CN=C5N)[C@H](O)[C@@H]3O)[C@@H](O)[C@H]2O)C=CC1
- Protein N6-(lipoyl)lysine (MNXM741254; seedM:cpd14954), C8H14NOS2*, charge 0, SMILES [*]NC(=O)CCCCC1CCSS1
- Protein N6-(dihydrolipoyl)lysine (MNXM731219; seedM:cpd16584), C8H16NOS2*, charge 0, SMILES [*]NC(=O)CCCCC(S)CCS
- NAD(+) (MNXM8; chebi:57540), C21H26N7O14P2, charge -1, SMILES NC(=O)C1=CC=C[N+]([C@@H]2O[C@H](COP(=O)([O-])OP(=O)([O-])OC[C@H]3O[C@@H](N4C=NC5=C4N=CN=C5N)[C@H](O)[C@@H]3O)[C@@H](O)[C@H]2O)=C1
EC numbers: 1.8.1.4 (dihydrolipoyl dehydrogenase)

The same reaction in each source database:
- ModelSEED rxn12189 (protein N6-(dihydrolipoyl)lysine:NAD+ oxidoreductase; R08550): NAD + Protein N6-(dihydrolipoyl)lysine = NADH + H+ + Protein N6-(lipoyl)lysine
